Selenocysteinyl-tRNA(Sec) biosynthesis in Methanosarcina acetivorans (strain ATCC 35395 / DSM 2834 / JCM 12185 / C2A)

Class: Aminoacyl-tRNA biosynthesis

Sub-pathway: L-seryl-tRNA(Sec) from L-serine and tRNA(Sec)
Step 1 of 1: Serine--tRNA ligase, gene serS (MA_4048), UniProt Q8TIU3, EC 6.1.1.11
  tRNA(Ser) + L-serine + ATP = L-seryl-tRNA(Ser) + AMP + diphosphate + H(+) [RHEA:12292]
  tRNA(Sec) + L-serine + ATP = L-seryl-tRNA(Sec) + AMP + diphosphate + H(+) [RHEA:42580]
  Location: Cytoplasm
  Evidence for the pathway: by sequence model
